Relations of Homo sapiens MAN1A2 in Comparative Toxicogenomics Database, through Pathway Commons
Gene-to-gene relations here were derived automatically, often by joining two papers through a shared chemical. They need not mean that one gene acts on the other.

MAN1A2 has its expression controlled by INS [PMID 28628672]; NOG [PMID 27188386].
MAN1A2 has its state changed by CXCL8 [PMID 25435355, 28238931]; HSPA1A [PMID 25435355, 31730894].
MAN1A2 is affected by 3-isobutyl-1-methyl-7H-xanthine [PMID 28628672]; Arsenic Trioxide [PMID 20458559]; CGP 52608 [PMID 28238834]; N(alpha)-methyl-L-tryptophan [PMID 31054353]; Rosiglitazone [PMID 25596134]; acrolein [PMID 32699268, 32845096]; all-trans-retinoic acid [PMID 23724009]; alpha-pinene [PMID 32699268]; antimony(0) [PMID 17547211]; aristolochic acid A [PMID 33212167]; benzo[a]pyrene [PMID 25435355, 27901495]; benzo[a]pyrene diol epoxide I [PMID 19150397, 26238291]; benzo[e]pyrene [PMID 30157460]; bisphenol A [PMID 28628672]; cadmium dichloride [PMID 25596134]; chloroacetaldehyde [PMID 25596134]; cidofovir anhydrous [PMID 25596134]; cisplatin [PMID 25596134]; cyclosporin A [PMID 25562108, 25596134]; dexamethasone [PMID 28628672]; dioxygen [PMID 25596134]; dipotassium bis[mu-tartrato(4-)]diantimonate(2-) trihydrate [PMID 17547211]; dorsomorphin [PMID 27188386]; formaldehyde [PMID 23649840]; geldanamycin [PMID 26705709].
MAN1A2 is affected by hydrogen peroxide [PMID 18951874]; indometacin [PMID 28628672]; ivermectin [PMID 32959892]; methapyrilene [PMID 30157460]; methylmercury chloride [PMID 28001369]; ozone [PMID 32699268, 32845096]; paracetamol [PMID 21420995]; perfluorooctane-1-sulfonic acid [PMID 27153767]; phenol [PMID 17547211]; phenylmercury acetate [PMID 26272509, 27188386]; quercetin [PMID 21632981]; silicon dioxide [PMID 25351596]; trichostatin A [PMID 24935251]; urethane [PMID 28818685]; valproic acid [PMID 23179753, 24383497, 24935251, 25192806, 25979313, 26272509 and 3 more]; volatile organic compound [PMID 32699268].
MAN1A2 is in a complex with RORA.